Organism: Escherichia coli K-12 MG1655
General function: cell adhesion
Specific function: Fimbriae (also called pili), polar filaments radiating from the surface of the bacterium to a length of 0.5-1.5 micrometers and numbering 100-300 per cell, enable bacteria to colonize the epithelium of specific host organs.

## Gene Ontology
Function: cell adhesion; pilus

Protein: Type-1 fimbrial protein, A chain (fimA, b4314, UniProt P04128)